S1a-S2x:*+*-C1x+C1x:C1b-C1b
KEGG reaction class RC01706 (atom-type changes at the reaction centre, the different atoms and the matched atoms)

Substrate-product pairs:
* Glutathione / Glutathione episulfonium ion

Reactions:
* 1,2-Dibromoethane + Glutathione + H+ <=> Glutathione episulfonium ion + 2 Hydrobromic acid (R07113)

Orthologs:
* glutathione S-transferase [EC:2.5.1.18] (K00799)
* prostaglandin-H2 D-isomerase / glutathione transferase [EC:5.3.99.2 2.5.1.18] (K04097)
* glutathione S-transferase kappa 1 [EC:2.5.1.18] (K13299)
* glutathione S-transferase P [EC:2.5.1.18] (K23790)
